Signed signalling graph, receptors to effectors. Organism: Homo sapiens.

CSNK1E CRY1 PER1 (any of TPTEP2-CSNK1E, CSNK1D, CSNK1E, CRY1, CRY2, PER1, PER3, PER2) inhibits (-) ARNTL NPAS2
ARNTL NPAS2 (any of BMAL1, NPAS2, CLOCK) activates (+) CRY1; BHLHE41; RORA; PER1
RORA (any of RORA, RORB, RORC) activates (+) Biological rhythms
BHLHE41 (any of BHLHE41, BHLHE40) activates (+) Biological rhythms
SKP1 FBXW11 (any of SKP1, CUL1, RBX1, FBXW11, BTRC) inhibits (-) PER1
FBXL3 inhibits (-) CRY1
PRKAG2 (any of PRKAG2, PRKAG3, PRKAA1, PRKAA2, PRKAB1, PRKAB2, PRKAG1) activates (+) CRY1
CRY1 (any of CRY1, CRY2) activates (+) Biological rhythms
CSNK1E (any of TPTEP2-CSNK1E, CSNK1D, CSNK1E) activates (+) PER1
calcium atom activates (+) CREB1
3',5'-cyclic AMP activates (+) CREB1
CREB1 activates (+) PER1
PER1 (any of PER1, PER3, PER2) activates (+) Biological rhythms

Genes (31): BHLHE40, BHLHE41, BMAL1, BTRC, CLOCK, CREB1, CRY1, CRY2, CSNK1D, CSNK1E, CUL1, FBXL3, FBXW11, NPAS2, NR1D1, PER1, PER2, PER3, PRKAA1, PRKAA2, PRKAB1, PRKAB2, PRKAG1, PRKAG2, PRKAG3, RBX1, RORA, RORB, RORC, SKP1, TPTEP2-CSNK1E

Pathway: Circadian rhythm